two-component system, sensor histidine kinase LadS
KEGG ortholog K20971
Symbol: ladS

## Pathways
  Biofilm formation - Pseudomonas aeruginosa (map02025)

## Functional classification
  KEGG Orthology (KO) > Brite Hierarchies > Protein families: metabolism > Protein kinases
  KEGG Orthology (KO) > Brite Hierarchies > Protein families: signaling and cellular processes > Two-component system
  Protein kinases > Histidine kinases > Other
  Two-component system > Other families > Unclassified

## Genes in model organisms
  Pseudomonas aeruginosa PAO1: ladS

## Cross-references
  COG: COG0642 COG0784 COG0531

## References
  Chambonnier G et al. The Hybrid Histidine Kinase LadS Forms a Multicomponent Signal Transduction System with the GacS/GacA Two-Component System in Pseudomonas aeruginosa. PLoS Genet 12:e1006032 (2016) doi:10.1371/journal.pgen.1006032
